MNXR185202: reaction in the MetaNetX namespace

Reaction: S-(hydroxysulfenamide)glutathione + glutathione = hydroxylamine
Not balanced or not checked.
Compounds:
- S-(hydroxysulfenamide)glutathione (MNXM165123; chebi:229723), C10H17N4O7S, charge -1, SMILES [NH3+][C@@H](CCC(=O)N[C@@H](CSNO)C(=O)NCC(=O)[O-])C(=O)[O-]
- glutathione (MNXM490899; chebi:57925), C10H16N3O6S, charge -1, SMILES [NH3+][C@@H](CCC(=O)N[C@@H](CS)C(=O)NCC(=O)[O-])C(=O)[O-]
- hydroxylamine (MNXM730229; chebi:15429), H3NO, charge 0, SMILES [H]ON([H])[H]

The same reaction in each source database:
- ModelSEED rxn43511: GSH + GSNHOH = Hydroxylamine
